Curated chemical-gene interactions, Comparative Toxicogenomics Database
Organism: Homo sapiens

The compound affects the expression of mRNA:
- GCLC, GSTT1, HMOX1, NFE2L2, NQO1 (PMID 21448860)

The compound results in increased expression of mRNA:
- GSTA1, HMOX1, NQO1 (PMID 22946519)
- NFE2L2 (PMID 22314914)
- UGT1A1 (PMID 25606436)

The compound results in decreased expression of mRNA:
- HMOX1, SOD1 (PMID 22946519)

The compound affects the localization of protein:
- NFE2L2 (PMID 21448860)

Interactions in context:
- GSTA1 polymorphism affects the susceptibility to the compound (PMID 25606436)
- NFE2L2 promoter SNP affects the reaction [the compound results in increased expression of GSTA1 mRNA] (PMID 25606436)
- NFE2L2 promoter polymorphism affects the reaction [UGT1A1 promoter polymorphism affects the susceptibility to the compound] (PMID 25606436)
- NFE2L2 promoter SNP affects the reaction [the compound results in increased expression of NFE2L2 mRNA] (PMID 25606436, 25606436)
- NFE2L2 promoter SNP affects the susceptibility to the compound (PMID 25606436)
- UGT1A1 promoter polymorphism affects the susceptibility to the compound (PMID 25606436)

Compound: Coffee (MeSH D003069)
